Pim2 (Pim2, proto-oncogene, serine/threonine kinase)
Mus musculus, PhosphoSitePlus kinase-substrate dataset

Notation: residue and position, then seven residues on each side, with modifiable residues in lower case

Substrates (7):
- Bad (BCL2-associated agonist of cell death): S155 GRELRRMsDEFEGsF in Bcl-2_BAD (in vivo, human kinase); S136 PFRGRsRsAPPNLWA in Bcl-2_BAD (in vivo, human kinase); S112 ETRsRHssyPAGtEE in Bcl-2_BAD (in vivo and in vitro, human kinase)
- Notch1 (notch 1): S2152 GkkARkPsTkGLACG (in vitro, human kinase)
- Pfkfb3 (6-phosphofructo-2-kinase/fructose-2,6-biphosphatase 3): S478 TKKPRINsFEERVAs (in vivo and in vitro, human kinase)
- Myc (Myc proto-oncogene, bHLH transcription factor): S344 AkRAKLDsGRVLKQI in Myc_N (in vivo and in vitro, human kinase)
- Fbp1 (fructose bisphosphatase 1): S144 FGIyRKKstDEPSEk in FBPase (in vivo and in vitro, human kinase)
- Notch3 (notch 3): S1673 ARRKREHsTLWFPEG (in vitro)
- Foxp3 (forkhead box P3): S41 ELLGTRGsGGPFQGR (in vivo and in vitro, human kinase); S33 WkTAPkGsELLGTRG (in vivo and in vitro, human kinase)
